ModelSEED model template for Gram-negative bacteria, version 7. Each reaction is followed by the functional roles that bring it into a model.

Parapyruvate <=> 2 Pyruvate (rxn00004; conditional)
  requires: 4-carboxy-4-hydroxy-2-oxoadipate aldolase (EC 4.1.3.17)
4-Carboxy-4-hydroxy-2-oxoadipate <=> Pyruvate + Oxaloacetate (rxn00255; conditional)
  requires: 4-carboxy-4-hydroxy-2-oxoadipate aldolase (EC 4.1.3.17)
H2O + 4-Hydroxybenzoyl-CoA => CoA + 2 H+ + 4-Hydroxybenzoate (rxn00965; conditional)
NADH + O2 + H+ + 4-Hydroxybenzoate => H2O + NAD + Protocatechuate (rxn00960; conditional)
H+ + Protocatechuate => CO2 + Catechol (rxn00593; conditional)
O2 + Catechol => H+ + 2-Hydroxymuconic semialdehyde (rxn00587; conditional)
  requires: Catechol 2,3-dioxygenase (EC 1.13.11.2)
Formate + H+ + Oxopent-4-enoate <=> H2O + 2-Hydroxymuconic semialdehyde (rxn01896; conditional)
  requires: 2-hydroxymuconic semialdehyde hydrolase (EC 3.7.1.9)
O2 + 2,3-Dihydroxybenzoate => H+ + 3-Carboxy-2-hydroxymuconate semialdehyde (rxn01096; conditional)
CO2 + 2-Hydroxymuconic semialdehyde <=> H+ + 3-Carboxy-2-hydroxymuconate semialdehyde (rxn01994; conditional)
H2O + NAD + 2-Hydroxymuconic semialdehyde <=> NADH + 2 H+ + 2-Hydroxymuconate (rxn01993; conditional)
2-Hydroxymuconate => 4-Oxalocrotonate (rxn02788; conditional)
  requires: 4-oxalocrotonate tautomerase (EC 5.3.2.-) OR 2-hydroxymuconate tautomerase (EC 5.3.2.6)
H+ + 4-Oxalocrotonate => CO2 + Oxopent-4-enoate (rxn01894; conditional)
  requires: 4-oxalocrotonate decarboxylase (EC 4.1.1.77)
NADPH + O2 + H+ + 3-Hydroxybenzoate => H2O + NADP + Protocatechuate (rxn01189; conditional)
NADH + O2 + 2 H+ + Protocatechuate => H2O + NAD + CO2 + Hydroxyquinol (rxn01190; conditional)
O2 + Hydroxyquinol => 2 H+ + 3-Hydroxy-cis,cis-muconate (rxn02852; conditional)
Maleylacetate <=> 3-Hydroxy-cis,cis-muconate (rxn02746; gapfilling)
NADPH + H+ + Acetoacetyl-CoA => NADP + (S)-3-Hydroxybutyryl-CoA (rxn01452; conditional)
  requires: 3-hydroxybutyryl-CoA dehydrogenase (EC 1.1.1.157) OR 3-hydroxyadipyl-CoA dehydrogenase OR 3-hydroxybutyryl-CoA dehydrogenase precursor (EC 1.1.1.157)
NADH + O2 + H+ + 3-Hydroxybenzoate => H2O + NAD + Gentisate (rxn01884; conditional)
NAD + 3-Oxoadipate <=> NADH + H+ + Maleylacetate (rxn02141; conditional)
5 H+ + Succinyl-CoA + 3-Oxoadipate <=> Succinate + 3-Oxoadipyl-CoA (rxn02143; conditional)
  requires: (Succinyl-CoA:3-ketoacid-coenzyme A transferase subunit A (EC 2.8.3.5) AND Succinyl-CoA:3-ketoacid-coenzyme A transferase subunit B (EC 2.8.3.5)) OR (3-oxoadipate CoA-transferase subunit B (EC 2.8.3.6) AND 3-oxoadipate CoA-transferase subunit A (EC 2.8.3.6))
NADP + 3-Oxoadipate <=> NADPH + H+ + Maleylacetate (rxn02142; conditional)
H2O + 3-oxoadipate-enol-lactone => H+ + 3-Oxoadipate (rxn02144; conditional)
  requires: Beta-ketoadipate enol-lactone hydrolase (EC 3.1.1.24)
Glutaconyl-1-CoA => CO2 + Crotonyl-CoA (rxn02169; conditional)
4-Carboxymuconolactone <=> H+ + 3-Carboxy-cis,cis-muconate (rxn02369; conditional)
  requires: 3-carboxy-cis,cis-muconate cycloisomerase (EC 5.5.1.2)
4-Carboxy-2,5-dihydro-2-oxofuran-5-acetate <=> H+ + 3-Carboxy-cis,cis-muconate (rxn02370; conditional)
H+ + 4-Carboxymuconolactone => CO2 + 3-oxoadipate-enol-lactone (rxn02483; conditional)
  requires: 4-carboxymuconolactone decarboxylase (EC 4.1.1.44)
NADH + O2 + H+ + Benzene => NAD + cis-Benzeneglycol (rxn02526; conditional)
NAD + cis-Benzeneglycol <=> NADH + H+ + Catechol (rxn00583; conditional)
O2 + Catechol => 2 H+ + cis,cis-Muconate (rxn00588; conditional)
  requires: Catechol 1,2-dioxygenase (EC 1.13.11.1)
4-Carboxy-4-hydroxy-2-oxoadipate <=> H2O + 4-Oxalomesaconate (rxn03089; conditional)
4-Oxalomesaconate <=> 4-Carboxy-2-hydroxyhexa-2,4-dienedioate (rxn07630; conditional)
Parapyruvate <=> H2O + 4-Methylene-2-oxoglutarate (rxn03442; conditional)
NADH + O2 + 2 H+ + Orthanilic acid => NAD + NH3 + 3-Sulfocatechol (rxn03496; conditional)
H2O + O2 + 3-Sulfocatechol => 2 H+ + Sulfite + 2-Hydroxymuconate (rxn07602; conditional)
NAD + Pimeloyl-CoA <=> NADH + 6-Carboxyhex-2-enoyl-CoA (rxn03622; conditional)
H2O + 2-Oxocyclohexane-1-carbonyl-CoA <=> 2 H+ + Pimeloyl-CoA (rxn03871; conditional)
NAD + 2-Hydroxycyclohexane-1-carboxyl-CoA <=> NADH + H+ + 2-Oxocyclohexane-1-carbonyl-CoA (rxn03864; gapfilling)
  requires: 2-hydroxycyclohexanecarboxyl-CoA dehydrogenase
H2O + Cyclohexa-1,5-dienecarbonyl-CoA <=> 6-Hydroxycyclohex-1-enecarbonyl-CoA (rxn03876; conditional)
NAD + 6-Hydroxycyclohex-1-enecarbonyl-CoA <=> NADH + H+ + 6-Ketoxycyclohex-1-ene-1-carboxyl-CoA (rxn03863; gapfilling)
H2O + Cyclohex-1-ene-1-carboxyl-CoA <=> 2-Hydroxycyclohexane-1-carboxyl-CoA (rxn03879; conditional)
H2O + 6-Carboxyhex-2-enoyl-CoA <=> 3-Hydroxypimelyl-CoA (rxn03880; conditional)
NAD + 3-Hydroxypimelyl-CoA <=> NADH + H+ + 3-Ketopimelyl-CoA (rxn03617; conditional)
CoA + 3-Ketopimelyl-CoA <=> Acetyl-CoA + Glutaryl-CoA (rxn03866; conditional)
Cyclohexa-1,5-dienecarbonyl-CoA <=> Cyclohex-2,5-diene-1-carboxyl-CoA (rxn03888; gapfilling)
Cyclohexa-1,5-dienecarbonyl-CoA <=> Cyclohex-1,4-diene-1-carboxyl-CoA (rxn03889; gapfilling)
ATP + CoA + Hexahydrobenzoic acid => PPi + AMP + Cyclohexane-1-carboxyl-CoA (rxn03896; conditional)
NADH + O2 + H+ + Benzoate => NAD + cis-1,2-dihydroxybenzoate (rxn03897; conditional)
  requires: Benzoate 1,2-dioxygenase alpha subunit (EC 1.14.12.10) AND Benzoate 1,2-dioxygenase beta subunit (EC 1.14.12.10)
NAD + cis-1,2-dihydroxybenzoate => NADH + CO2 + Catechol (rxn00584; conditional)
  requires: 1,2-dihydroxycyclohexa-3,5-diene-1-carboxylate dehydrogenase (EC 1.3.1.25)
NADPH + O2 + H+ + Benzoate => NADP + cis-1,2-dihydroxybenzoate (rxn03898; conditional)
  requires: Benzoate 1,2-dioxygenase alpha subunit (EC 1.14.12.10) AND Benzoate 1,2-dioxygenase beta subunit (EC 1.14.12.10)
H2O + 4-Carboxy-2-hydroxymuconate semialdehyde <=> Formate + H+ + 4-Methylene-2-oxoglutarate (rxn11610; conditional)
NADH + O2 + H+ + Benzene => H2O + NAD + Phenol (rxn39978; conditional)
  requires: Phenol hydroxylase, P1 oxygenase component DmpL (EC 1.14.13.7) AND Phenol hydroxylase, P2 regulatory component DmpM (EC 1.14.13.7) AND Phenol hydroxylase, FAD- and [2Fe-2S]-containing reductase component DmpP AND Phenol hydroxylase, P3 oxygenase component DmpN (EC 1.14.13.7) AND Phenol hydroxylase, assembly protein DmpK AND Phenol hydroxylase, P4 oxygenase component DmpO (EC 1.14.13.7)
NADH + O2 + H+ + Phenol => H2O + NAD + Catechol (rxn39979; conditional)
  requires: Phenol hydroxylase, P1 oxygenase component DmpL (EC 1.14.13.7) AND Phenol hydroxylase, P2 regulatory component DmpM (EC 1.14.13.7) AND Phenol hydroxylase, FAD- and [2Fe-2S]-containing reductase component DmpP AND Phenol hydroxylase, P3 oxygenase component DmpN (EC 1.14.13.7) AND Phenol hydroxylase, assembly protein DmpK AND Phenol hydroxylase, P4 oxygenase component DmpO (EC 1.14.13.7)
NADH + O2 + 2 H+ + 4-Hydroxybenzoate => H2O + NAD + CO2 + Quinol (rxn00961; conditional)
NADPH + O2 + H+ + 4-Hydroxybenzoate => H2O + NADP + Protocatechuate (rxn00962; conditional)
  requires: P-hydroxybenzoate hydroxylase (EC 1.14.13.2)
NADPH + O2 + 2 H+ + Protocatechuate => H2O + NADP + CO2 + Hydroxyquinol (rxn01191; conditional)
NADPH + O2 + 2 H+ + 4-Hydroxybenzoate => H2O + NADP + CO2 + Quinol (rxn00963; conditional)
O2 + Protocatechuate => 2 H+ + 3-Carboxy-cis,cis-muconate (rxn01192; conditional)
  requires: Protocatechuate 3,4-dioxygenase beta chain (EC 1.13.11.3) AND Protocatechuate 3,4-dioxygenase alpha chain (EC 1.13.11.3)
H2O + H+ + 4-Oxalocrotonate => CO2 + 4-Hydroxy-2-oxovalerate (rxn02948; conditional)
2 H2O + 6-Ketoxycyclohex-1-ene-1-carboxyl-CoA <=> H+ + 3-Hydroxypimelyl-CoA (rxn03873; conditional)

These steps belong to the pathway Benzoate degradation.